Kcnk5 (MGI:MGI:1336175)
Organism: Mus musculus
Type: Gene Ontology causal activity model

Annotated activities:
- Kcnk5 acts causally upstream of or within potassium ion import across plasma membrane [direct assay: PMID 20351106]
- Kcnk5 has voltage-gated potassium channel activity [direct assay: PMID 20351106]